Pathway figure: Diagram of the cell signaling pathway which was involved in NVU protection of XXMD against cerebral injury following focal cerebral ischemia and reperfusion
Paper: PI3K/Akt Pathway Contributes to Neurovascular Unit Protection of Xiao-Xu-Ming Decoction against Focal Cerebral Ischemia and Reperfusion Injury in Rats. Rui Lan, et al. Evid Based Complement Alternat Med. 2013;2013:459467. PMC3678438, Figure 9

Caption: The diagram of the cell signaling pathway which was involved in NVU protection of XXMD against cerebral injury following focal cerebral ischemia and reperfusion. Reperfusion after stroke induced dysfunction of PI3K/Akt pathway and the PI3K/Akt inhibition led to dephosphorylation of PDK1, Akt, and GSK3β degradation, resulting in apoptosis. However, XXMD treatment inhibited apoptosis of different cells in NVU and increased expression levels of p-PTEN, p-PDK1, p-Akt, and p-GSK3β. Furthermore, PI3K/Akt pathway is associated with Ras/MAPK pathway. In the present study, we also found that XXMD upregulated the level of p-c-raf. Above all, all the observations in the study indicated that XXMD may exert its NVU protection partly through the activation of PI3K/Akt signaling pathway.
